N-dodecanoyl-(2S)-hydroxyglycine = dodecanamide + glyoxylate
Rhea reaction RHEA:58624

Left side:
- N-dodecanoyl-(2S)-hydroxyglycine [N-dodecanoyl-(2S)-hydroxyglycinate]: CHEBI:142693; formula C14H26NO4, charge -1; SMILES CCCCCCCCCCCC(=O)N[C@@H](O)C(=O)[O-]
Right side:
- dodecanamide: CHEBI:34726; formula C12H25NO, charge 0; SMILES CCCCCCCCCCCC(N)=O
- glyoxylate: CHEBI:36655; formula C2HO3, charge -1; SMILES O=CC(=O)[O-]
Reaction SMILES (left to right): CCCCCCCCCCCC(=O)N[C@@H](O)C(=O)[O-]>>CCCCCCCCCCCC(N)=O.[H]C(=O)C(=O)[O-]
Status: approved, chemically balanced.

Enzymes curated in Swiss-Prot (4 proteins, 4 organisms):
- Rattus norvegicus (Rat): Pam, Peptidylglycine alpha-amidating monooxygenase (P14925; experimental; PMID:10079066)
- Bos taurus (Bovine): PAM, Peptidyl-glycine alpha-amidating monooxygenase (P10731; by similarity)
- Homo sapiens (Human): PAM, Peptidyl-glycine alpha-amidating monooxygenase (P19021; by similarity)
- Mus musculus (Mouse): Pam, Peptidyl-glycine alpha-amidating monooxygenase (P97467; by similarity)

Literature: PMID:10079066
